OAF1 (SGD:S000000048)
GO-CAM causal activity model. Organism: Saccharomyces cerevisiae S288C.

Annotated activities:
- OAF1 has DNA-binding transcription activator activity, RNA polymerase II-specific; input POX1; part of cellular response to oleic acid [mutant phenotype: PMID 8972187]
- OAF1 acts in positive regulation of fatty acid beta-oxidation [mutant phenotype: PMID 8972187]
- OAF1 acts in positive regulation of transcription by RNA polymerase II (happens during cellular response to oleic acid; input POX1; input POT1) [mutant phenotype: PMID 8972187]
- OAF1 has sequence-specific DNA binding [high throughput direct assay: PMID 19111667]
- OAF1 has zinc ion binding [automatically integrated combinatorial: PMID 30358795]
Other statements:
- OAF1 (contributes to DNA-binding transcription activator activity, RNA polymerase II-specific (part of cellular response to oleic acid; input CTA1; input POT1)) [mutant phenotype: PMID 10428786]
- OAF1 (contributes to RNA polymerase II cis-regulatory region sequence-specific DNA binding (part of cellular response to oleic acid; input POT1; input POX1)) [direct assay: PMID 9288897]
- OAF1 (part of Pip2-Oaf1 complex) [physical interaction: PMID 8972187]